Characterised fungal biosynthetic genes: aspochalasins (FunBGCs)

Organism: Aspergillus flavipes KLA03

Genes, in cluster order
- aspoD: short-chain dehydrogenase/reductase AspoD

References: PMID 35017571